KRT77: pathway-derived functional interactions
Reactome functional interaction network. Organism: Homo sapiens.

KRT77 is functionally linked, without direction, to [same complex, shared input] KRT10, KRT12, KRT13, KRT14, KRT15, KRT16, KRT17, KRT18, KRT19, KRT20, KRT23, KRT24, KRT25, KRT26, KRT27, KRT28, KRT31, KRT32, KRT33A, KRT33B, KRT34, KRT35, KRT36, KRT37, KRT38, KRT39, KRT40, KRT9.